# CDK2AP1 (cyclin dependent kinase 2 associated protein 1)

Organism: Homo sapiens
Source: PhosphoSitePlus regulatory sites

Modified sites with a known effect (1):
- S46 phosphorylation: LSDYGPPsLGYTQGT | domain CDK2AP | function: molecular association, regulation; protein conformation | PMID 22427660

Protein type: Cell cycle regulation; DNA replication; Tumor suppressor
UniProt: O14519
